A KEGG ortholog group

Pathways:
* Lysosome (map04142)
* Neutrophil extracellular trap formation (map04613)
* Toll-like receptor signaling pathway (map04620)
* Measles (map05162)
* Influenza A (map05164)
* Coronavirus disease - COVID-19 (map05171)

Diseases:
* Systemic lupus erythematosus (H00080)
* Defects of toll-like receptor signaling (H00096)

Functional classification:
* KEGG Orthology (KO) > Brite Hierarchies > Protein families: signaling and cellular processes > Pattern recognition receptors
* Pattern recognition receptors > Membrane-bound pattern recognition receptors > Toll-like receptors

This ortholog is toll-like receptor 7.
KEGG ortholog K05404
Symbol: TLR7

Genes in model organisms:
* Homo sapiens (human): TLR7
* Mus musculus (house mouse): Tlr7
* Rattus norvegicus (rat): Tlr7

References:
* Kawai T and Akira S. TLR signaling. Cell Death Differ 13:816-25 (2006) doi:10.1038/sj.cdd.4401850
* Du X et al. Three novel mammalian toll-like receptors: gene structure, expression, and evolution. Eur Cytokine Netw 11:362-71 (2000)
